Automatic matches of the figure's words to Homo sapiens gene names (unchecked): NOX4, UNK, MTOR, CEBPB, NLRP3, GSDMD

Caption: Mechanism of GLP-1RAs in reducing macrophage inflammation and foam cell formation. Inflammatory factors such as M-CSF, TNF-α, IFN-γ, and IL-18 attract monocytes to migrate and infiltrate in the vasculature of AS, differentiate into M1 macrophages, and activate the NF-κB signaling pathway, which mediates the generation of ROS. M1 macrophages accumulate and phagocytose oxLDL to become foam cells. NF-κB promotes the release of more inflammatory factors from the macrophages and activates NLRP3 inflammasome. The NLRP3 inflammasome is a crucial component of the innate immune system, inducing the secretion of pro-inflammatory cytokines IL-1β/18, activating caspase-1 to promote GSDMD-mediated cellular pyroptosis. GLP-1RAs promote mitophagy in dysfunctional mitochondria and inhibit ROS production via the SIRT1/NOX4 signaling pathway, thereby inhibiting the activation of NLRP3 inflammasome. GLP-1RAs promote the transformation of M1 macrophages to M2 through inhibition of the CEBPβ/mTOR and MAPK signaling pathways and increase the proportion of M2 macrophages with anti-inflammatory functions. In addition, GLP-1RAs directly inhibits foam cell formation by downregulating ACAT1. ACAT1, acetyl-CoA acetyltransferase 1; AS, atherosclerosis; ASC, apoptosis-associated speck-like protein with a caspase recruitment domain; CEBPβ, CCAAT/enhancer-binding proteinβ; ERK, extracellular signal-regulated kinase; G-, Gram-negative; GLP-1RAs, glucagon-like peptide-1 receptor agonists; GSDMD, gasdermin D; IFN-γ, interferon-γ; IL-18, interleukin-18; IL-1β, interleukin-1β; JNK, c-Jun N-terminal kinase; LC3, microtubule-associated protein 1A/1B-light chain 3; MAPK, mitogen-activated protein kinase; MCP-1, monocyte chemotactic protein-1; M-CSF, macrophage colony-stimulating factor; MMP, matrix metalloproteinase; mTOR, mammalian target of rapamycin; NF-κB, nuclear factor-κB; NLRP3, NOD-like receptor thermal protein domain associated protein 3; NOX4, NAPDH oxidase four; oxLDL, oxidized low-density lipoprotein; PINK1, PTEN-induced putative kinase 1; ROS, reactive oxygen species; SIRT1, sirtuin 1; TNF-α, tumor necrosis factor-α; ub, ubiquitin
Paper: Glucagon-like peptide-1 receptor agonists: new strategies and therapeutic targets to treat atherosclerotic cardiovascular disease. Tianyu Wang, et al. Front Pharmacol. 2024;15(NA). PMC11076696, F3
Pathway figure: GLP-1RAs in reducing macrophage inflammation and foam cell formation
